Pathway figure: Apoptotic pathways in C.elegans, Drosophila and mammals
Paper: Cell Death, Compensatory Proliferation and Cell Competition. Andreas Bergmann, et al. Annu Rev Genet. 2025 Nov;59(1). PMC12810938, F1
Text mining of the figure suggests these Caenorhabditis elegans genes: egl-1, ced-9, ced-4, ced-3
Text mining of the figure suggests these Drosophila melanogaster genes: grim, hid, Diap1, HtrA2, Arts, Dronc, Fadd, Dcp-1, Drice
Text mining of the figure suggests these Homo sapiens genes: HTRA2, FAS, XIAP, FADD

Caption: Schematic illustration about the apoptotic pathways in C.elegans, Drosophila and mammals. Orthologous factors are highlighted by the same color. Caspases are yellow, Apaf-1 proteins are in red, Bcl-2 proteins in green, IAPs in magenta, IAP antagonists in blue and cytochrome c in grey. For details see text. MOMP: mitochondrial outer membrane permeabilization. DISC: death-inducing signaling complex. The mitochondrion was obtained from BioRender
